Biofuels
Danio rerio, Comparative Toxicogenomics Database, MeSH D056804

Effects on cell and tissue processes:
- Biofuels results in increased cellular response to DNA damage stimulus, in Hepatocytes, Cell Line (PMID 24893045)
- Biofuels results in increased glutathione transferase activity, in Hepatocytes, Cell Line (PMID 24893045)
- Biofuels results in increased reactive oxygen species metabolic process, in Hepatocytes, Cell Line (PMID 24893045)
